Lipoprotein biosynthesis (diacylglyceryl transfer) in Bacillus anthracis (strain A0248)

Class: Protein modification

Member: Phosphatidylglycerol--prolipoprotein diacylglyceryl transferase, gene lgt (BAA_5421), UniProt C3P0C9, EC 2.5.1.145
  L-cysteinyl-[prolipoprotein] + a 1,2-diacyl-sn-glycero-3-phospho-(1'-sn-glycerol) = an S-1,2-diacyl-sn-glyceryl-L-cysteinyl-[prolipoprotein] + sn-glycerol 1-phosphate + H(+) [RHEA:56712]
  Location: Cell membrane; Multi-pass membrane protein
  Function: Catalyzes the transfer of the diacylglyceryl group from phosphatidylglycerol to the sulfhydryl group of the N-terminal cysteine of a prolipoprotein, the first step in the formation of mature lipoproteins.
  Evidence for the pathway: by sequence model
